Curated chemical-gene interactions, Comparative Toxicogenomics Database (part 1 of 2)
Organism: Homo sapiens

The compound results in decreased expression of protein:
- AAAS, AACS, AAGAB, AAK1, AAMDC, AAR2, AARS1, AARS2, AASDHPPT, AASS, AATF, ABAT, ABCB6, ABCB7, ABCC4, ABCC9, ABCD3, ABCE1, ABCF1, ABCF2, ABCF3, ABHD10, ABHD11, ABHD12, ABHD14B, ABHD16A, ABI1, ABI2, ABR, ABRACL, ABRAXAS2, ACAA1, ACAA2, ACACA, ACAD11, ACAD8, ACAD9, ACADL, ACADM, ACADSB, ACADVL, ACAP2, ACAT1, ACAT2, ACBD3, ACBD5, ACIN1, ACKR1, ACLY, ACO1, ACO2, ACOT1, ACOT13, ACOT7, ACOT9, ACOX1, ACP1, ACP2, ACP5, ACSF2, ACSF3, ACSL1, ACSL3, ACSL4, ACSS2, ACTA1, ACTA2, ACTB, ACTBL2, ACTG1, ACTL6A, ACTN1, ACTN4, ACTR10, ACTR1A, ACTR1B, ACTR2, ACTR3, ACTR6, ACY1, ACYP1, ADAD2, ADAM10, ADAM9, ADAR, ADD1, ADD2, ADD3, ADH5, ADI1, ADISSP, ADK, ADNP, ADPGK, ADPRS, ADRM1, ADSL, ADSS2, AFAP1, AFDN, AFG2A, AFG2B, AFG3L2, AGFG1, AGK, AGL, AGO1, AGO2, AGPAT5, AGPS, AGR2, AGRN, AGTRAP, AHCTF1, AHCY, AHCYL1, AHCYL2, AHNAK, AHNAK2, AHSA1, AIDA, AIFM1, AIMP1, AIMP2, AIP, AK1, AK2, AK3, AK4, AK5, AK6, AKAP12, AKR1A1, AKR1B1, AKR1C1, AKR1C2, AKR1C3, AKR1D1, AKR7A2, AKT1, AKT1S1, ALB, ALCAM, ALDH16A1, ALDH18A1, ALDH1B1, ALDH2, ALDH3A2, ALDH4A1, ALDH6A1 (PMID 32959892)
- ALDH9A1, ALDOA, ALDOC, ALG1, ALG11, ALG2, ALG3, ALG5, ALG6, ALG8, ALKBH7, ALYREF, AMPD2, AMPH, ANAPC1, ANAPC15, ANAPC2, ANK2, ANKEF1, ANKFY1, ANKLE2, ANKMY2, ANKRD17, ANKRD2, ANKRD20A8P, ANKRD26, ANKRD28, ANKRD52, ANKRD54, ANKUB1, ANKZF1, ANLN, ANP32A, ANP32B, ANP32E, ANPEP, ANXA1, ANXA11, ANXA2, ANXA3, ANXA4, ANXA5, ANXA6, ANXA7, AP1B1, AP1G1, AP1G2, AP1M1, AP1S1, AP2A1, AP2A2, AP2B1, AP2M1, AP2S1, AP3B1, AP3D1, AP3M1, AP3S1, AP4S1, AP5Z1, APAF1, APBB1IP, APEH, APEX1, API5, APIP, APLP2, APMAP, APOB, APOBEC3B, APOBEC3C, APOE, APOL2, APOO, APP, APPL1, APPL2, APRT, AQR, ARAP1, ARCN1, ARF1, ARF4, ARF5, ARF6, ARFGAP1, ARFGAP2, ARFGAP3, ARFGEF1, ARFGEF2, ARFIP1, ARHGAP1, ARHGAP12, ARHGAP17, ARHGAP18, ARHGAP29, ARHGAP35, ARHGAP4, ARHGDIA, ARHGEF1, ARHGEF10, ARHGEF12, ARHGEF16, ARHGEF2, ARHGEF26, ARHGEF28, ARHGEF34P, ARIH1, ARK2N, ARL1, ARL2, ARL2BP, ARL3, ARL6IP4, ARL6IP5, ARL8A, ARL8B, ARMC1, ARMC10, ARMC8, ARMC9, ARMCX3, ARPC1A, ARPC1B, ARPC2, ARPC3, ARPC4-TTLL3, ARPC5, ARPC5L, ARPIN-AP3S2, ARPP19, ARRB2, ARSL, AS3MT, ASAH1, ASB9, ASCC1, ASCC2, ASCC3, ASF1A, ASF1B, ASL, ASMTL, ASNS, ASPDH, ASPH, ATAD1, ATAD2, ATAD3A, ATAD3B (PMID 32959892)
- ATE1, ATG3, ATG4B, ATG5, ATG7, ATG9A, ATIC, ATL1, ATL3, ATOX1, ATP11A, ATP12A, ATP13A1, ATP1A1, ATP1A2, ATP1A3, ATP1B1, ATP1B3, ATP2A2, ATP2B1, ATP2C1, ATP5F1A, ATP5F1B, ATP5F1C, ATP5F1D, ATP5F1EP2, ATP5IF1, ATP5ME, ATP5MF, ATP5MG, ATP5MK, ATP5PB, ATP5PD, ATP5PF, ATP5PO, MT-ATP6, ATP6V0A1, ATP6V0C, ATP6V0D1, ATP6V1A, ATP6V1B2, ATP6V1C1, ATP6V1D, ATP6V1E1, ATP6V1F, ATP6V1G1, ATP6V1H, ATP8A1, ATRX, ATXN10, ATXN2, ATXN2L, ATXN7L3B, AURKB, AVL9, B2M, B3GALT6, B3GAT3, B4GALT1, B4GALT4, BABAM1, BABAM2, BACC1, BAG2, BAG3, BAG6, BAIAP2, BAIAP2L1, BAK1, BANF1, BAX, BAZ1B, BCAM, BCAP31, BCAS2, BCAT2, BCCIP, BCKDHA, BCKDHB, BCL10, BCL2L13, BCL7B, BCLAF1, BDH1, BDH2, BET1, BICD2, BID, BIN1, BIRC6, BKGD, BLMH, BLOC1S2, BLVRA, BLVRB, BMS1, BOLA2, BOP1, BPNT1, BPNT2, BRAT1, BRCC3, BRD2, BRD4, BRD8, BRI3BP, BRIX1, BRK1, BROX, BSG, BTF3, BTF3L4, BUB3, BUD31, BYSL, BZW1, BZW2, C11orf58, C11orf98, C12orf57, C19orf33, C1GALT1, C1orf35, C1orf94, C1QBP, TSLIG2, C2orf80, C3, C4B, C5, C6orf120, C8orf33, C9orf78, CA2, CAB39, CACYBP, CAD, CADM4, CADPS, CALD1, CALM3, CALR, CALU, CAMK1, CAMK2A, CAMK2B, CAMK2D, CAMK2G, CAMKV, CAMSAP2 (PMID 32959892)
- CAND1, CANX, CAPG, CAPN1, CAPN2, CAPNS1, CAPRIN1, CAPZA1, CAPZA2, CAPZB, CARD19, CARHSP1, CARM1, CARMIL1, CARS1, CARS2, CASK, CASP3, CASP6, CASP7, CASP8, CAST, CAT, CAV1, CAVIN2, CBFB, CBL, CBR1, CBR3, CBR4, CBX3, CBX5, CC2D1A, CCAR1, CCAR2, CCDC124, CCDC158, CCDC22, CCDC43, CCDC47, CCDC50, CCDC6, CCDC85C, CCDC88A, CCDC9, CCN1, CCNA2, CCNB1, CCND1, CCNH, CCNY, CCS, CCT2, CCT3, CCT4, CCT5, CCT6A, CCT6B, CCT7, CCT8, CCZ1, CD109, CD151, CD276, CD2AP, CD2BP2, CD44, CD47, CD59, CD63, CD70, CD74, CD81, CD9, CD99, CDC123, CDC16, CDC27, CDC34, CDC37, CDC42, CDC42BPB, CDC5L, CDC73, CDCA3, CDCA5, CDCP1, CDIPT, CDK1, CDK11B, CDK2, CDK5, CDK5RAP3, CDK6, CDK7, CDK9, CDKN1A, CDKN1B, CDKN2A, CDKN2AIP, CDS2, CDV3, CEBPD, CEBPZ, CELF1, CEMIP2, CENPV, CEP131, CEP170, CEP43, CEP97, CERS2, CERT1, CFAP36, CFDP1, CFL1, CFL2, CGGBP1, CHAC2, CHAMP1, CHCHD2, CHCHD3, CHD1L, CHD2, CHD3, CHD4, CHERP, CHID1, CHLSN, CHM, CHMP2A, CHMP4A, CHMP4B, CHMP4C, CHMP5, CHMP7, CHORDC1, CHP1, CHST14, CHTF18, CHTF8, CHTOP, CHUK, CIAO1, CIAO2A, CIAO2B, CIAPIN1, CIP2A, CIRBP, CISD1 (PMID 32959892)
- CISD2, CIT, CKAP4, CKAP5, CKB, CKMT1A, CKMT2, CKS1B, CKS2, CLASP1, CLASP2, CLCC1, CLCN3, CLDN1, CLDN11, CLDND1, CLEC16A, CLIC1, CLIC4, CLINT1, CLIP1, CLIP2, CLN3, CLN5, CLNS1A, CLPB, CLPP, CLPTM1, CLPTM1L, CLPX, CLTA, CLTB, CLTC, CLUH, CMAS, CMBL, CMC2, CMPK1, CMSS1, CMTM6, CMTR1, CNBP, CNDP2, CNIH4, CNN2, CNN3, CNOT1, CNOT10, CNOT11, CNOT2, CNOT3, CNOT7, CNOT9, CNP, CNPY2, CNPY3, CNTN1, CNTNAP1, COA3, COASY, COBLL1, COG1, COG2, COG3, COG4, COG5, COG7, COIL, COL12A1, COL18A1, COL1A2, COL3A1, COL4A1, COL4A2, COL6A1, COLGALT1, COMMD3, COMMD4, COMMD6, COMMD8, COMMD9, COMP, COMT, COPA, COPB1, COPB2, COPE, COPG1, COPG2, COPRS, COPS2, COPS3, COPS4, COPS5, COPS6, COPS7A, COPS7B, COPS8, COPZ1, COQ9, CORO1A, CORO1B, CORO1C, CORO7-PAM16, COTL1, MT-CO1, COX15, COX17, MT-CO2, COX20, MT-CO3, COX4I1, COX5A, COX5B, COX6B1, COX6C, COX7A2, COXFA4, CP, CPD, CPLX2, CPM, CPNE1, CPNE2, CPNE3, CPNE8, CPOX, CPS1, CPSF1, CPSF2, CPSF3, CPSF4, CPSF6, CPSF7, CPT1A, CPT2, CRAT, CREB1, CRELD2, CRIM1, CRIP1, CRIP2, CRIPT, CRK, CRKL, CRLF3, CRMP1, CROT, CRTAP, CRYAB (PMID 32959892)
- CRYL1, CRYM, CRYZ, CS, CSDE1, CSE1L, CSK, CSNK1A1, CSNK1D, CSNK2A1, CSNK2A2, CSNK2B, CSRP1, CSRP2, CSTB, CSTF1, CSTF2, CSTF2T, CSTF3, CTBP1, CTBP2, CTDNEP1, CTDP1, CTH, CTNNA1, CTNNB1, CTNNBL1, CTPS1, CTPS2, CTR9, CTSA, CTSB, CTSC, CTSD, CTSL, CTTN, CTTNBP2NL, CUL1, CUL2, CUL3, CUL4A, CUL4B, CUL5, CUL7, CUTC, CWC27, CWF19L1, CXADR, CYB5A, CYB5B, CYB5R3, CYB5R4, CYBC1, CYC1, CYCS, CYFIP1, CYFIP2, CYP1B1, CYP27A1, CYP2S1, CYRIB, MT-CYB, CZIB, DAB2, DAD1, DAG1, DAGLB, DAP, DAP3, DARS1, DARS2, DAXX, DAZAP1, DBI, DBN1, DBNL, DBR1, DCAF1, DCAF10, DCAF11, DCAF7, DCAKD, DCBLD2, DCK, DCLK1, DCPH1, DCPS, DCTD, DCTN1, DCTN2, DCTN3, DCTN4, DCTPP1, DCUN1D1, DCXR, DDAH1, DDAH2, DDB1, DDB2, DDHD1, DDI2, DDOST, DDRGK1, DDT, DDX1, DDX17, DDX18, DDX19A, DDX20, DDX21, DDX23, DDX27, DDX39A, DDX39B, DDX3X, DDX42, DDX46, DDX47, DDX49, DDX5, DDX50, DDX51, DDX56, DDX6, DECR1, DECR2, DEF6, DEK, DENND10, DENND4C, DENR, DERA, DERL1, DERL2, DFFA, DHCR7, DHFR, DHODH, DHPS, DHRS1, DHRS7, DHRS7B, DHTKD1, DHX15, DHX16, DHX29, DHX30, DHX36, DHX38, DHX40 (PMID 32959892)
- DHX57, DHX8, DHX9, DIABLO, DIAPH1, DICER1, DIDO1, DIMT1, DIP2B, DIS3, DIS3L2, DKC1, DKK1, DLAT, DLD, DLG1, DLG3, DLG4, DLGAP5, DLST, DMBT1, DMXL2, DNAAF1, DNAAF5, DNAH1, DNAJA1, DNAJA2, DNAJA3, DNAJB1, DNAJB11, DNAJB13, DNAJB4, DNAJB6, DNAJC10, DNAJC11, DNAJC13, DNAJC2, DNAJC3, DNAJC7, DNAJC8, DNAJC9, DNASE2, DNER, DNHD1, DNM1, DNM1L, DNM2, DNMT1, DNPEP, DNPH1, DNTTIP1, DNTTIP2, DOCK1, DOCK10, DOCK4, DOCK6, DOCK7, DPCD, DPM1, DPM3, DPP8, DPP9, DPY19L1, DPY30, DPYD, DPYSL2, DPYSL3, DPYSL5, DRAP1, DRG1, DRG2, DSG2, DST, DSTN, DTD1, DTYMK, DUSP12, DUSP3, DUT, DYM, DYNC1H1, DYNC1I2, DYNC1LI1, DYNC1LI2, DYNLL1, DYNLL2, DYNLRB2, DYNLT1, DYNLT3, DYRK1B, EARS2, EBF2, EBNA1BP2, EBP, ECE1, ECH1, ECHDC1, ECHS1, ECI1, ECI2, ECPAS, ECSIT, ECT2, EDARADD, EDC3, EDC4, EDEM3, EDF1, EEA1, EED, EEF1A1, EEF1A2, EEF1AKMT4, EEF1B2, EEF1D, EEF1E1, EEF1G, EEF2, EEFSEC, EFHD2, EFTUD2, EGFR, EGLN1, EHBP1, EHD1, EHD2, EHD4, EHHADH, EHMT1, EHMT2, EI24, EIF1, EIF1AX, EIF2A, EIF2AK2, EIF2AK4, EIF2B1, EIF2B2, EIF2B3, EIF2B5, EIF2S1, EIF2S2, EIF2S3, EIF3A, EIF3B, EIF3C, EIF3D, EIF3E, EIF3F, EIF3G (PMID 32959892)
- EIF3H, EIF3I, EIF3J, EIF3K, EIF3L, EIF3M, EIF4A1, EIF4A2, EIF4A3, EIF4B, EIF4E, EIF4G1, EIF4G2, EIF4G3, EIF4H, EIF5, EIF5A, EIF5B, EIF6, EIPR1, ELAC2, ELAVL1, ELF1, ELMO2, ELMOD2, ELOB, ELOC, ELOVL1, ELOVL5, ELP1, ELP2, ELP3, ELP5, EMC1, EMC10, EMC2, EMC3, EMC4, EMC7, EMC8, EMD, EMG1, EML1, EML2, EML3, EML4, EMP3, ENAH, ENDOD1, ENO1, ENO2, ENO3, ENOPH1, ENSA, ENY2, EOGT, EP300, EPB41L1, EPB41L2, EPHA2, EPHX1, EPN1, EPN2, EPPK1, EPRS1, EPS15, EPS15L1, EPS8, EPS8L2, ERAP1, ERAP2, ERC1, ERCC2, ERGIC1, ERGIC3, ERH, ERI1, ERLEC1, ERLIN1, ERLIN2, ERMP1, ERO1A, ERP29, ERP44, ESD, ESYT1, ESYT2, ETF1, ETFA, ETFB, ETFDH, ETHE1, ETV6, EWSR1, EXOC1, EXOC2, EXOC3, EXOC4, EXOC5, EXOC6B, EXOC7, EXOC8, EXOSC1, EXOSC10, EXOSC2, EXOSC3, EXOSC4, EXOSC6, EXOSC7, EXOSC9, EZR, F11R, F13A1, F5, FABP5, FADD, FADS2, FAF1, FAF2, FAH, FAHD1, FAHD2A, FAIM, FAM114A1, FAM114A2, FAM120A, FAM120C, TIMCC, FAM162A, FAM177A1, PSME3IP1, FAM234A, FAM3C, FAM50A, TSLIG3A, TSLIG3B, FANCD2, FANCI, FARP1, FARSA, FARSB, FAS, FASN, FASTKD2, FAT1, FAT3, FAU, FBL, FBLIM1, FBLL1 (PMID 32959892)
- FBLN1, FBXO2, FBXO21, FBXO22, FBXO3, FBXO7, FDFT1, FDPS, FDXR, FEN1, FERMT2, FH, FHIP2A, FHL1, FHL2, FHL3, FHOD1, FIP1L1, FIS1, FKBP10, FKBP14, FKBP15, FKBP1A, FKBP2, FKBP3, FKBP4, FKBP8, FKBP9, FLII, FLNA, FLNB, FLNC, FLOT1, FLOT2, FLRT3, FMNL2, FMR1, FN1, FN3KRP, FNBP1L, FNBP4, FNDC3A, FNDC3B, FNTA, FOCAD, FOSL2, FOXRED1, FPGS, FRA10AC1, FRG1, FRYL, FSCN1, FSTL5, FTH1, FTL, FTO, FTSJ3, FUBP1, FUBP3, FUCA1, FUCA2, FUS, FXN, FXR1, FXR2, FYCO1, G3BP1, G3BP2, G6PD, GAA, GABPA, GAK, GALE, GALK1, GALNT12, GALNT14, GALNT2, GAMT, GANAB, GAPDH, GAPVD1, GAR1, GARS1, GART, GATAD2A, GATAD2B, GATC, GATD1, GBA1, GBE1, GBF1, GCA, GCFC2, GCHFR, GCLC, GCLM, GCN1, GCSH, GDA, GDF15, GDI1, GDI2, GEMIN4, GEMIN5, GEMIN7, GET1, GET3, GET4, GFAP, GFM1, GFM2, GFPT1, GFUS, GGCT, GGH, GGT2P, GHDC, GHITM, GID8, GIGYF2, GINS2, GIT1, GLA, GLB1, GLDC, GLG1, GLMN, GLO1, GLOD4, GLRX, GLRX3, GLRX5, GLS, GLT8D1, GLTP, GLUD1, GLUL, GLYR1, GMFB, GMFG, GMPPA, GMPPB, GMPR2, GMPS, GNA11, GNA13, GNAI1, GNAI2, GNAI3, GNAO1 (PMID 32959892)
- GNAQ, GNAS, GNB1, GNB1L, GNB2, GNB4, GNE, GNG12, GNG2, GNG5, GNL3, GNPAT, GNPDA1, GNPDA2, GNPNAT1, GOLGA2, GOLGA3, GOLGA4, GOLGA7, GOLGB1, GOLIM4, GOLM1, GOLM2, GOLPH3, GOLT1B, GORASP2, GOSR2, GOT1, GOT2, GPAA1, GPAT3, GPC1, GPC4, GPD1L, GPD2, GPHN, GPI, GPKOW, GPM6A, GPN1, GPHRB, GPRC5A, GPRC5C, GPS1, GPX1, GPX4, GPX7, GPX8, GRAMD1B, GRB2, GRHPR, GRIA2, GRIK3, GRIPAP1, GRPEL1, GRSF1, GRWD1, GSDMD, GSDME, GSK3B, GSN, GSPT1, GSPT2, GSR, GSS, GSTCD, GSTK1, GSTM1, GSTM2, GSTM3, GSTO1, GSTP1, GSTT2B, GSTZ1, GTF2A1, GTF2A2, GTF2B, GTF2E1, GTF2E2, GTF2F1, GTF2F2, GTF2H3, GTF2H4, GTF2I, GTF3C4, GTF3C5, GTPBP1, GTPBP4, GUCY2C, GUK1, GUSB, GXYLT1, GYG1, GYS1, H1-10, H1-2, H2AC12, H2AZ2, H2BC11, H2BC4, H3C15, H6PD, HACD3, HACL1, HACL2, HADH, HADHA, HADHB, HAGH, HARS1, HAT1, HAUS5, HAUS8, HAX1, HBA2, HBS1L, HCCS, HCFC1, HDAC1, HDAC2, HDAC3, HDAC6, HDAC7, HDDC2, HDDC3, HDGF, HDGFL2, HDHD5, HDLBP, HEATR1, HEATR3, HEATR5B, HEBP1, HEBP2, HECTD1, HELLS, HELZ2, HEMK2, HERC3, HERC4, HEXA, HEXB, HEXIM1, HFE, HGH1, HGS, HIBADH, HIBCH, HIF1AN, HIGD1A (PMID 32959892)
- HIKESHI, HINT1, HINT2, HINT3, HIP1, HIP1R, HIRIP3, HK1, HKDC1, HLA-A, HLA-B, HLA-C, HLA-V, HLCS, HLTF, HM13, HMBS, HMG20A, HMGA1, HMGA2, HMGB1, HMGB2, HMGB3, HMGCS1, HMGN3, HMOX2, HNRNPA0, HNRNPA1, HNRNPA2B1, HNRNPA3, HNRNPAB, HNRNPC, HNRNPD, HNRNPDL, HNRNPF, HNRNPH1, HNRNPH2, HNRNPH3, HNRNPK, HNRNPL, HNRNPLL, HNRNPM, HNRNPR, HNRNPU, HNRNPUL1, HNRNPUL2, HOMER1, HOOK3, HP1BP3, HPCA, HPCAL1, HPCAL4, HPF1, HPRT1, HPS5, HPS6, HRNR, HS1BP3, HSBP1, HSD17B10, HSD17B11, HSD17B12, HSD17B4, HSD17B8, HSDL1, HSDL2, HSP90AA1, HSP90AA4P, HSP90AB1, HSP90AB2P, HSP90AB4P, HSP90B1, HSPA12A, HSPA13, HSPA14, HSPA1B, HSPA1L, HSPA4, HSPA4L, HSPA5, HSPA6, HSPA8, HSPA9, HSPB1, HSPBP1, HSPD1, HSPE1, HSPE1-MOB4, HSPG2, HSPH1, HTATIP2, HTATSF1, HTRA2, HTT, HUS1, HUWE1, HYOU1, HYPK, IARS1, IARS2, ICAM1, IDE, IDH1, IDH2, IDH3A, IDH3B, IDH3G, IDI1, IER3IP1, IFI35, IFIT5, IFITM2, IFITM3, IFT25, IFT27, IGBP1, IGF2BP1, IGF2BP2, IGF2BP3, IGF2R, IGFBP2, IGFBP7, IGKV1-13, IGSF1, IGSF8, IK, IKBIP, IKBKG, IL12RB2, IL18, IL1RN, ILF2, ILF3, ILK, ILKAP, IMMT, IMP3, IMPA1, IMPA2, IMPDH1, IMPDH2, INA, INCENP, INF2, INPP1, INPP5K, INTS11, INTS13, INTS14, INTS3 (PMID 32959892)
- INTS6, INTS7, INTS9, IPO11, IPO4, IPO5, IPO7, IPO8, IPO9, IQGAP1, IQGAP2, IQGAP3, IQSEC1, IRAK1, IRF2BP1, IRF2BP2, IRF2BPL, IRF3, IRGQ, ISG15, ISOC1, ISOC2, IST1, ISY1, ISYNA1, ITCH, ITFG1, ITGA1, ITGA2, ITGA3, ITGA5, ITGA6, ITGAV, ITGB1, ITGB4, ITGB5, ITM2B, ITM2C, ITPA, ITPR3, ITPRID2, ITSN1, IVD, IVNS1ABP, IWS1, JAGN1, JMJD6, JPT1, JPT2, JUP, KANK2, KARS1, KATNAL2, KCMF1, KCTD12, KCTD5, KDELR1, KDELR2, KDM1A, KDM3B, KGD4, KHDRBS1, KHDRBS3, KHSRP, KIDINS220, KIF11, KIF13B, KIF14, KIF15, KIF20A, KIF21A, KIF22, KIF23, KIF2A, KIF2C, KIF4A, KIF5B, KIFBP, KIFC1, KLC1, KLC2, KLF16, KLHL13, KLHL22, KNL1, KNSTRN, KNTC1, KPNA1, KPNA2, KPNA3, KPNA4, KPNA6, KPNB1, KRAS, KRI1, KRR1, KRT1, KRT10, KRT14, KRT16, KRT18, KRT2, KRT5, KRT6C, KRT8, KRT9, KRTCAP2, KTN1, KYAT3, KYNU, L1CAM, L2HGDH, LACTB, LACTB2, LAD1, LAMA4, LAMB1, LAMC1, LAMC2, LAMP1, LAMP2, LAMTOR1, LAMTOR2, LAMTOR3, LAMTOR5, LANCL1, LANCL2, LAP3, LARP1, LARP1B, LARP4, LARP4B, LARP7, LARS1, LAS1L, LASP1, LCLAT1, LDHA, LDHB, LDOC1, LEMD2, LEMD3, LEO1, LEPROTL1, LETM1, LGALS1, LGALS3, LGALS3BP, LGALS7, LGALSL (PMID 32959892)
- LGMN, LHPP, LIG1, LIG3, LIMA1, LIMCH1, LIMS1, LIN7C, LIPA, LLGL1, LLGL2, LLPH, LMAN1, LMAN2, LMCD1, LMF2, LMNA, LMNB1, LMNB2, LMO7, LNPEP, LNPK, LONP1, LONP2, LOXL2, LPCAT1, LPCAT4, LPP, LRATD2, LRBA, LRCH3, LRP1, LRPAP1, LRPPRC, LRRC1, LRRC40, LRRC47, LRRC59, LRRC8A, LRRC8E, LRRFIP1, LRRFIP2, LRSAM1, LRWD1, LSM1, LSM12, LSM14A, LSM14B, LSM2, LSM3, LSM4, LSM5, LSM8, LSS, LTA4H, LTBP4, LUC7L, LUC7L2, LUZP1, LYAR, LYN, LYPLA1, LYPLA2, LYST, LZIC, LZTFL1, LZTS1, M6PR, MACF1, MACROD1, MACROH2A1, MAD1L1, MAD2L1, MAGED2, MAGEE1, MAGEE2, MAGOHB, MAGT1, MAK16, MAN1A2, MAN1B1, MAN2A1, MAN2B1, MAN2C1, MANF, MANSC1, MAP1A, MAP1B, MAP1LC3A, MAP1LC3B, MAP1S, MAP2, MAP2K1, MAP2K2, MAP2K3, MAP2K4, MAP3K20, MAP3K4, MAP4, MAP4K2, MAP4K5, MAP7, MAP7D1, MAPK1, MAPK14, MAPK1IP1L, MAPK8, MAPRE1, MAPRE2, MAPRE3, MAPT, MARCHF5, MARCKS, MARS1, MAT2A, MAT2B, MATR3, MAVS, MB, MBD3, MBLAC2, MBNL2, MBOAT7, MBP, MCAM, MCAT, MCCC2, MCFD2, MCL1, MCM2, MCM3, MCM4, MCM5, MCM6, MCM7, MCMBP, MCRIP1, MCTS1, MCU, MDH1, MDH2, ME1, ME2, MEAK7, MED1, MED15, MED16, MED20, MED21, MED23 (PMID 32959892)
- MED24, MELK, MESD, MET, METAP2, METTL1, METTL14, METTL26, MEX3D, MFAP1, MFF, MFN2, MFSD12, MGAT1, MGLL, MGMT, MGST1, MGST2, MGST3, MIA3, MICAL1, MICAL3, MICALL1, MICU1, MICU2, MID1, MIEN1, MIF, MINDY3, MINK1, MINPP1, MIPEP, MISP, MITF, MIX23, MKI67, MLEC, MLST8, MMGT1, MMP14, MMP23B, MMS19, MMUT, MNAT1, MNT, MOB1A, MOG, MOGS, MON1B, MON2, MORF4L1, MOV10, MOXD1, MPC2, MPDU1, MPG, MPHOSPH10, MPHOSPH8, MPI, MPLKIP, MPP2, MPST, MPZL1, MRC2, MRE11, MRFAP1, MRGBP, MRI1, MROH1, MRPL1, MRPL11, MRPL12, MRPL13, MRPL15, MRPL17, MRPL18, MRPL19, MRPL2, MRPL21, MRPL23, MRPL37, MRPL38, MRPL39, MRPL4, MRPL43, MRPL44, MRPL45, MRPL46, MRPL47, MRPL49, MRPL50, MRPL53, MRPL58, MRPL9, MRPS11, MRPS16, MRPS17, MRPS18B, MRPS2, MRPS21, MRPS22, MRPS23, MRPS25, MRPS27, MRPS31, MRPS33, MRPS34, MRPS35, MRPS7, MRPS9, MRTO4, MSH2, MSH6, MSN, MSRA, MT2A, MTA1, MTA2, MTA3, MTAP, MTCH1, MTCH2, MTCL1, MTDH, MTFP1, MTHFD1, MTHFD1L, MTHFD2, MTMR2, MTMR6, MTMR9, MTOR, MTPAP, MTR, MTRR, MTX1, MTX2, MVD, MVP, MXRA7, MYADM, MYBBP1A, MYD88, MYDGF, MYEF2, MYG1, MYH10, MYH16, MYH3, MYH7 (PMID 32959892)
- MYH9, MYL1, MYL12A, MYL6, MYLK, MYO1B, MYO1C, MYO1E, MYO3B, MYO6, MYO7B, MYO9B, MYOF, NAA10, NAA15, NAA20, NAA25, NAA30, NAA35, NAA50, NACA, NACC1, NADK2, NADSYN1, NAE1, NAGK, NAGLU, NAMPT, NANS, NAP1L1, NAP1L4, NAPA, NAPB, NAPG, NAPRT, NARS1, NASP, NAT10, NAXE, NBAS, NBEA, NBN, NCALD, NCAM2, NCAPD2, NCAPD3, NCAPG, NCAPG2, NCAPH, NCAPH2, NCBP1, NCDN, NCEH1, NCKAP1, NCKIPSD, NUCLEOLIN, NCLN, NCOA5, NCOA7, NCOR1, NCOR2, NCS1, NCSTN, MT-ND4, MT-ND5, NDC1, NDC80, NDRG2, NDRG3, NDUFA10, NDUFA13, NDUFA2, NDUFA5, NDUFA8, NDUFA9, NDUFAB1, NDUFAF2, NDUFAF3, NDUFB1, NDUFB10, NDUFB11, NDUFB3, NDUFB4, NDUFB8, NDUFB9, NDUFS1, NDUFS2, NDUFS3, NDUFS4, NDUFS5, NDUFS8, NDUFV1, NDUFV2, NECAP2, NECTIN2, NECTIN4, NEDD4, NEDD8, NEFL, NEFM, NEGR1, NEK9, NELFA, NELFB, NELFCD, NELFE, NENF, NEO1, NES, NF1, NF2, NFASC, NFATC2IP, NFKB1, NFKB2, NFKBIE, NFU1, NFYC, NHERF1, NHERF2, NHLRC2, NHP2, NHSL1, NIBAN1, NIBAN2, NID1, NID2, NIF3L1, NIFK, NIP7, NIPSNAP1, NIPSNAP2, NIPSNAP3A, NISCH, NIT1, NIT2, NLE1, NLN, NLRX1, NMD3, NME1, NME1-NME2, NMNAT1, NMRAL1, NMT1, NNMT, NNT, NOB1, NOC2L, NOC3L (PMID 32959892)
- NOC4L, NOD1, NOL11, NOL3, NOL6, NOL9, NOLC1, NOMO3, NONO, NOP10, NOP14, NOP2, NOP53, NOP56, NOP58, NOSIP, NPC1, NPC2, NPEPL1, NPEPPS, NPLOC4, NPM1, NPM3, NPNT, NPTN, NPTX1, NQO2, NR2F2, NRAS, NRBP1, NRDC, NRP1, NSDHL, NSF, NSFL1C, NSMCE4A, NSUN2, NSUN4, NSUN5, NT5C, NT5C2, NT5C3A, NT5C3B, NT5DC1, NT5E, NTAN1, NTMT1, NUBP1, NUBP2, NUCB1, NUCB2, NUDC, NUDCD1, NUDCD2, NUDCD3, NUDT1, NUDT15, NUDT16, NUDT16L1, NUDT19, NUDT21, NUDT3, NUDT4, NUDT5, NUDT9, NUFIP2, NUMA1, NUMB, NUP107, NUP133, NUP153, NUP155, NUP160, NUP188, NUP205, NUP210, NUP214, NUP35, NUP37, NUP43, NUP50, NUP54, NUP58, NUP62, NUP85, NUP88, NUP93, NUP98, NUTF2, NXF1, NXN, OARD1, OAS3, OAT, OCIAD1, OCIAD2, OCRL, OGA, OGDH, OGDHL, OGFR, OGFRL1, OGT, OLA1, OPA1, OPCML, OPLAH, OPTN, OR1A1, OR5D3, ORC3, ORC4, ORC5, ORMDL3, OSBP, OSBPL11, OSBPL3, OSBPL9, OSGEP, OSTC, OSTF1, OTUB1, OTUD6B, OVCA2, OXA1L, OXCT1, OXR1, OXSR1, P3H1, P3H2, P3H3, P3H4, P4HA1, P4HA2, P4HB, PA2G4, PABPC1, PABPC4, PABPN1, PACS1, PACSIN1, PACSIN2, PACSIN3, PADI3, PAF1, PAFAH1B1, PAFAH1B2, PAFAH1B3, PAICS, PAIP1 (PMID 32959892)
- PAK1, PAK2, PAK4, PALS2, PANK1, PANK4, PAPOLA, PAPSS1, PAPSS2, PARD3, PARD6B, PARG, PARK7, PARP1, PARP4, PARVA, PATL1, PAWR, PAXBP1, PAXX, PBDC1, PBK, TSPO, PBXIP1, PC, PCBP1, PCBP2, PCCA, PCDHA6, PCID2, PCK1, PCK2, PCLAF, PCM1, PCMT1, PCNA, PCNP, PCYOX1, PCYOX1L, PCYT1A, PDAP1, PDCD10, PDCD11, PDCD2L, PDCD4, PDCD5, PDCD6, PDCD6IP, PDCL3, PDE12, PDE1A, PDE3A, PDE4D, PDE6D, PDHA1, PDHB, PDHX, PDIA3, PDIA4, PDIA5, PDIA6, PDK1, PDLIM1, PDLIM2, PDLIM5, PDLIM7, PDPK1, PDPR, PDS5A, PDXDC1, PDXK, PDXP, PDZD8, PEA15, PEBP1, PECR, PEDS1-UBE2V1, PEG10, PELO, PELP1, PEPD, PES1, PEX11B, PEX14, PEX19, PFAS, PFDN1, PFDN2, PFDN4, PFDN5, PFDN6, PFKFB3, PFKL, PFKM, PFKP, PFN1, PFN2, PFN3, PGAM1, PGAM5, PGD, PGGHG, PGK1, PGLS, PGM1, PGM2, PGM2L1, PGM3, PGP, PGRMC1, PGRMC2, PHACTR4, PHAX, PHB1, PHB2, PHF23, PHF5A, PHF6, PHGDH, PHKA2, PHKB, PHKG2, PHLDB1, PHLDB2, PHPT1, PHYH, PHYHD1, PI4K2A, PICALM, PIGG, PIGS, PIGT, PIH1D1, PIK3C3, PIK3CA, PIK3R2, PIK3R4, PIN1, PIN4, PIP4K2A, PIP4K2B, PIP4K2C, PIP4P1, PIP4P2, PIR, PITPNA, PITPNB, PITPNM1, PITRM1, PKN1 (PMID 32959892)
- PKN2, PLA2G4E, PLAA, PLBD1, PLBD2, PLCB3, PLCD1, PLCG1, PLD3, PLEC, PLEK, PLEKHA2, PLEKHA5, PLIN2, PLIN3, PLK1, PLOD1, PLOD2, PLOD3, PLP1, PLPBP, PLRG1, PLS1, PLSCR1, PLXNA1, PLXNB2, PML, PMM2, PMPCA, PMPCB, PMVK, PNKP, PNN, PNO1, PNP, PNPO, PNPT1, POFUT1, POFUT2, POGLUT2, POGLUT3, POGZ, POLA1, POLD1, POLD2, POLDIP2, POLDIP3, POLE, POLE2, POLE3, POLR1A, POLR1B, POLR1C, POLR2A, POLR2B, POLR2E, POLR2I, POLR2L, POMK, PON2, POP1, POR, POSTN, POU2F1, PPA1, PPA2, PPAT, PPCS, PPFIA1, PPFIBP1, PPHLN1, PPIA, PPIB, PPIC, PPID, PPIE, PPIF, PPIG, PPIH, PPIL1, PPIP5K1, PPIP5K2, PPM1A, PPM1B, PPM1F, PPM1G, PPME1, PPOX, PPP1CA, PPP1CB, PPP1CC, PPP1R10, PPP1R11, PPP1R12A, PPP1R13L, PPP1R14B, PPP1R18, PPP1R2, PPP1R21, PPP1R7, PPP1R8, PPP1R9A, PPP1R9B, PPP2CB, PPP2R1A, PPP2R1B, PPP2R2A, PPP2R5C, PPP2R5D, PPP2R5E, PPP3CA, PPP3CB, PPP3R1, PPP4C, PPP4R1, PPP4R2, PPP4R3A, PPP5C, PPP6C, PPP6R3, PPT1, PQBP1, PRAF2, PRC1, PRCP, PRDX1, PRDX2, PRDX3, PRDX4, PRDX5, PRDX6, PREB, PREP, PREPL, PRIM2, PRKAA1, PRKACA, PRKACB, PRKAG1, PRKAG2, PRKAG3, PRKAR2A, PRKAR2B, PRKCA, PRKCB, PRKCD, PRKCI, PRKCSH, PRKD3, PRKDC (PMID 32959892)
- PRKRA, PRMT1, PRMT3, PRMT5, PROCR, PRP4K, PRPF19, PRPF3, PRPF31, PRPF38B, PRPF4, PRPF40A, PRPF6, PRPF8, PRPH, PRPS1, PRPS2, PRPSAP1, PRPSAP2, PRRC1, PRRC2A, PRRC2C, PRSS1, PRSS56, PRTFDC1, PRXL2A, PSAP, PSAT1, PSIP1, PSMA1, PSMA2, PSMA3, PSMA4, PSMA5, PSMA6, PSMA7, PSMB1, PSMB2, PSMB3, PSMB4, PSMB5, PSMB6, PSMB7, PSMB8, PSMB9, PSMC1, PSMC2, PSMC3, PSMC4, PSMC5, PSMC6, PSMD1, PSMD10, PSMD11, PSMD12, PSMD13, PSMD14, PSMD2, PSMD3, PSMD4, PSMD5, PSMD6, PSMD7, PSMD8, PSMD9, PSME1, PSME2, PSME3, PSME4, PSMF1, PSMG1, PSMG2, PSMG3, PSMG4, PSPC1, PSPH, PTBP1, PTBP3, PTCD3, PTDSS1, PTER, PTGES2, PTGES3, PTGES3L-AARSD1, PTGFRN, PTGR1, PTGR3, PTGS1, PTK2, PTK7, PTMA, PTMS, PTP4A2, PTPA, PTPMT1, PTPN1, PTPN11, PTPN12, PTPN23, PTPN3, PTPN9, PTPRA, PTPRD, PTPRE, PTPRF, PTPRG, PTPRJ, PTPRK, PTRH1, PTRH2, PTRHD1, PUDP, PUF60, PUM1, PUM2, PURA, PUS1, PUS7, PVR, PWP1, PXDN, PXN, PYCR1, PYCR2, PYCR3, PYGB, PYGL, PYM1, PYROXD1, PZP, QARS1, QDPR, QKI, QNG1, QPRT, QRICH1, QSOX2, QTRT1, QTRT2, RAB10, RAB11B, RAB11FIP1, RAB11FIP5, RAB12, RAB13, RAB14, RAB15, RAB18, RAB1A, RAB1B (PMID 32959892)
- RAB21, RAB24, RAB27A, RAB2A, RAB2B, RAB31, RAB32, RAB34, RAB35, RAB3A, RAB3B, RAB3D, RAB3GAP1, RAB3GAP2, RAB4A, RAB5A, RAB5B, RAB5C, RAB6A, RAB7A, RAB8A, RAB9A, RABEP1, RABEPK, RABGAP1, RABGGTA, RABGGTB, RABIF, RABL6, RAC1, RAC2, RACGAP1, RACK1, RAD21, RAD23A, RAD23B, RAD50, RAE1, RAET1L, RALA, RALB, RALY, RAN, RANBP1, RANBP2, RANBP3, RANBP6, RANGAP1, RAP1A, RAP1B, RAP1GDS1, RAP2C, RARS1, RASA1, RASA3, RASAL3, RASSF4, RAVER1, RB1, RBBP4, RBBP5, RBBP7, RBBP9, RBFOX2, RBM10, RBM12B, RBM14, RBM15, RBM15B, RBM17, RBM22, RBM25, RBM26, RBM3, RBM38, RBM4, RBM42, RBM47, RBM4B, RBM5, RBM8A, RBMX, RBMXL1, RBX1, RC3H2, RCC1, RCC2, RCL1, RCN1, RCN2, RCN3, RCOR1, RDH10, RDH11, RDH14, RDX, RECQL, REEP3, REEP5, REEP6, RELA, RELN, REPS1, RER1, RETREG3, RETSAT, REXO2, RFC2, RFC3, RFC4, RFC5, RFT1, RFTN1, RFX5, RGS10, RGS11, RHBDD2, RHEB, RHOA, RHOB, RHOC, RHOG, RHOT1, RHOT2, RIC8A, RIGI, RIMOC1, RIN1, RING1, RIPK1, RMDN1, RMDN3, RMND5A, RNASEH2A, RNASEH2C, RNASET2, RNF123, RNF126, RNF2, RNF20, RNF213, RNF214, RNF31, RNF40, RNF7, RNH1, RNMT, RNPEP, RNPS1, RO60 (PMID 32959892)
- ROBO3, ROCK1, ROCK2, ROMO1, RPA1, RPA2, RPA3, RPAP1, RPAP3, RPE, RPIA, RPL10, RPL10A, RPL11, RPL12, RPL13, RPL13A, RPL14, RPL15, RPL17, RPL18, RPL18A, RPL19, RPL21, RPL22, RPL22L1, RPL23, RPL23A, RPL24, RPL26, RPL26L1, RPL27, RPL27A, RPL28, RPL29, RPL30, RPL31, RPL32, RPL34, RPL35, RPL35A, RPL36, RPL37A, RPL38, RPL39P5, RPL4, RPL5, RPL6, RPL7, RPL7A, RPL8, RPL9, RPLP0, RPLP1, RPLP2, RPN1, RPN2, RPP30, RPP38, RPRD1A, RPRD1B, RPRD2, RPS10, RPS10-NUDT3, RPS11, RPS12, RPS13, RPS14, RPS15, RPS15A, RPS16, RPS17, RPS18, RPS19, RPS2, RPS20, RPS21, RPS23, RPS24, RPS25, RPS26, RPS27, RPS27A, RPS27L, RPS28, RPS29, RPS3, RPS3A, RPS4X, RPS5, RPS6, RPS6KA1, RPS6KA3, RPS6KA5, RPS6KB1, RPS6KB2, RPS7, RPS8, RPS9, RPSA, RPTOR, RRAS, RRAS2, RRBP1, RRM1, RRM2, RRP1, RRP12, RRP15, RRP1B, RRP9, RRS1, RSF1, RSL1D1, RSU1, RTCA, RTCB, RTF2, RTKN, RTL8C, RTN1, RTN3, RTN4, RTN4IP1, RTRAF, RUFY1, RUVBL1, RUVBL2, S100A10, S100A11, S100A13, S100A16, S100A3, S100A4, S100A6, S100A7P3, SACM1L, SAE1, SAFB, SAFB2, SAMHD1, SAMM50, SAP130, SAP18, SAP30, SAP30BP, SAR1A, SAR1B, SARNP, SARS1 (PMID 32959892)
- SARS2, SART1, SART3, SBDS, SCAF1, SCAF8, SCAMP1, SCAMP2, SCAMP3, SCAMP4, SCARB2, SCCPDH, SCD5, SCFD1, SCFD2, SCGN, SCIN, SCO1, SCO2, SCOC, SCP2, SCPEP1, SCRIB, SCRN1, SCRN2, SCYL1, SCYL2, SDC1, SDCBP, SDF4, SDHA, SDHB, SDHC, SDSL, SEC11A, SEC13, SEC14L2, SEC16A, SEC22B, SEC23A, SEC23B, SEC23IP, SEC24A, SEC24B, SEC24C, SEC24D, SEC31A, SEC61A1, SEC61B, SEC61G, SEC63, SEH1L, SEL1L, SELENBP1, SELENOF, SELENOH, SELENOM, SELENOT, SEMA3C, SEMA4B, SEPHS1, SEPTIN10, SEPTIN11, SEPTIN2, SEPTIN3, SEPTIN5, SEPTIN6, SEPTIN7, SEPTIN8, SEPTIN9, SERBP1, SERPINA3, SERPINB1, SERPINB6, SERPINB8, SERPINB9, SERPINC1, SERPINE2, SERPINH1, SET, SETD3, SEZ6L2, SF1, SF3A1, SF3A2, SF3A3, SF3B1, SF3B2, SF3B3, SF3B4, SF3B5, SF3B6, SFN, SFPQ, SFSWAP, SFXN1, SFXN3, SGPL1, SGSH, SGTA, SGTB, SH3BGRL, SH3BGRL3, SH3BP1, SH3GL1, SH3GL2, SH3GLB1, SH3GLB2, SHC1, SHCBP1, SHMT1, SHMT2, SHOC2, SHTN1, SIAE, SIGMAR1, SIL1, SIN3A, SIPA1, SKIC8, SKP1, SLAIN2, SLC12A2, SLC12A5, SLC16A1, SLC16A3, SLC17A9, SLC18B1, SLC1A1, SLC1A2, SLC1A3, SLC1A5, SLC25A1, SLC25A11, SLC25A12, SLC25A13, SLC25A22, SLC25A24, SLC25A3, SLC25A4, SLC25A40, SLC25A5, SLC25A6, SLC27A1, SLC27A4, SLC2A1, SLC30A1, SLC30A7, SLC31A1, SLC33A1 (PMID 32959892)
- SLC35A4, SLC35B2, SLC35E1, SLC37A4, SLC38A1, SLC38A2, SLC39A10, SLC3A2, SLC4A1AP, SLC4A2, SLC4A7, SLC61A1, SLC67A1, SLC71A1, SLC7A1, SLC7A5, SLC9A6, SLCO4A1, SLFN5, SLIRP, SLK, SMAD2, SMAD4, SMAD5, SMAP1, SMARCA2, SMARCA4, SMARCA5, SMARCB1, SMARCC2, SMARCD2, SMARCE1, SMC1A, SMC2, SMC3, SMC4, SMC6, SMCHD1, SMN1, SMNDC1, SMPD1, SMPD4, SMS, SMU1, SMYD2, SMYD3, SNAP23, SNAP25, SNAP91, SNAPIN, SNCA, SND1, SNF8, SNRNP200, SNRNP40, SNRNP70, SNRPA, SNRPA1, SNRPB, SNRPB2, SNRPC, SNRPD1, SNRPD2, SNRPD3, SNRPE, SNRPF, SNRPG, SNTB2, SNU13, SNUPN, SNW1, SNX1, SNX12, SNX15, SNX17, SNX2, SNX21, SNX27, SNX3, SNX4, SNX5, SNX6, SNX9, SOAT1, SOD1, SOD2, SON, SORBS3, SORD, SORT1, SP100, SPA17, SPAG1, SPAG5, SPAG8, SPAG9, SPART, SPAST, SPATA31C1, SPATS2, SPATS2L, SPC24, SPC25, SPCS1, SPCS2, SPCS3, SPDL1, SPG21, SPG7, SPIRE1, SPNS1, SPOUT1, SPP1, SPR, SPRY1, SPRY4, SPRYD7, SPTAN1, SPTB, SPTBN1, SPTLC1, SPTLC2, SQOR, SQSTM1, SRA1, SRC, SREK1, SRGAP1, SRGAP2, SRI, SRM, SRP14, SRP19, SRP54, SRP68, SRP72, SRP9, SRPK1, SRPK2, SRPRA, SRPRB, SRRM1, SRRM2, SRRT, SRSF1, SRSF10, SRSF11, SRSF2, SRSF3, SRSF4 (PMID 32959892)
- SRSF5, SRSF6, SRSF7, SRSF9, SRXN1, SSB, SSBP1, SSH2, SSNA1, SSR1, SSR3, SSR4, SSRP1, SSU72, ST13, ST20-MTHFS, STAG1, STAM, STAMBP, STAMBPL1, STAT1, STAT2, STAT3, STAT6, STAU1, STBD1, STIM1, STIM2, STIP1, STK10, STK24, STK26, STK3, STK39, STK4, STMN1, STMN2, STOM, STOML2, STRAP, STRBP, STRIP1, STRN, STRN3, STRN4, STT3A, STT3B, STUB1, STX10, STX12, STX16, STX18, STX1A, STX1B, STX4, STX5, STX6, STX7, STX8, STXBP1, STXBP2, STXBP3, STXBP5, SUB1, SUCLA2, SUCLG1, SUCLG2, SUGP2, SUGT1, SUMF1, SUMF2, SUMO1P1, SUMO2, SUN1, SUN2, SUOX, SUPT16H, SUPT5H, SUPT6H, SUPV3L1, SURF1, SURF4, SUZ12, SV2A, SWAP70, SYAP1, SYMPK, SYN1, SYN2, SYNCRIP, SYNE1, SYNE2, SYNGAP1, SYNGR1, SYNGR2, SYNGR3, SYNJ1, SYNJ2BP-COX16, SYNM, SYPL1, SYT1, SYTL5, SYVN1, SZRD1, TAB1, TACC1, TACC3, TACO1, TAF11L4, TAF15, TAF1C, TAF4, TAF5, TAF6, TAGLN2, TAGLN3, TALDO1, TAMM41, TAOK1, TAOK3, TAP1, TAP2, TAPBP, TARBP2, TARDBP, TASOR, TASOR2, TATDN1, TAX1BP3, TBC1D10B, TBC1D13, TBC1D15, TBC1D17, TBC1D2, TBC1D22A, TBC1D23, TBC1D5, TBC1D9B, TBCA, TBCB, TBCD, TBCE, TBK1, TBL1X, TBL1XR1, TBL2, TBL3, FASTKD4, TCAF1, TCEA1 (PMID 32959892)
- TCERG1, TCF25, TCIRG1, TCOF1, TCP1, TDP1, TDRKH, TECR, TELO2, TERF2, TES, TEX10, TEX264, TEX30, TFB1M, TFB2M, TFCP2, TFG, TFPI2, TFRC, TGFB1, TGFB1I1, TGM2, THBS1, THEM6, THOC1, THOC2, THOC3, THOC5, THOC6, THOP1, THRAP3, THUMPD3, THYN1, TIA1, TIAL1, TIAM2, TIGAR, TIMM10, TIMM13, TIMM29, TIMM44, TIMM50, TIMM8A, TIMM8B, TIMM9, TIMP1, TIMP3, TIPRL, TJAP1, TJP1, TJP2, TK1, TKFC, TLE1, TLN1, TLN2, TM9SF1, TM9SF2, TM9SF3, TM9SF4, TMA7, TMBIM1, TMBIM6, TMED1, TMED10, TMED2, TMED3, TMED4, TMED5, TMED7-TICAM2, TMED8, TMED9, TMEM109, TMEM11, TMEM128, TMEM14C, TMEM160, TMEM165, TMEM167A, TMEM179B, TMEM192, TMEM201, TMEM205, TMEM214, TMEM263, CDC50A, TMEM33, TMEM35A, TMEM41B, TMEM70, TMEM9, TMPO, TMSB10, TMSB4X, TMTC3, TMX1, TMX2, TMX3, TNFAIP2, TNFAIP8, TNK2, CNOT12, TNNC1, TNPO1, TNPO3, TNR, TNS3, TOE1, TOLLIP, TOM1, TOM1L1, TOM1L2, TOMM22, TOMM34, TOMM40, TOMM6, TOMM70, TOP2A, TOP2B, TOR1A, TOR1AIP1, TOR1B, TOR3A, TOR4A, TP53BP1, TP53I3, TPBG, TPD52, TPD52L2, TPI1, TPM1, TPM2, TPM3, TPMT, TPP1, TPP2, TPR, TPRG1L, TPT1, TPX2, TRA2A, TRAF2, TRAFD1, TRAM1, TRAP1, TRAPPC1, TRAPPC12, TRAPPC2B, TRAPPC2L (PMID 32959892)
- TRAPPC3, TRAPPC4, TRAPPC8, TRAPPC9, TRBV7-4, TRIM16, TRIM21, TRIM24, TRIM25, TRIM27, TRIM28, TRIM29, TRIM3, TRIM32, TRIM33, TRIM4, TRIO, TRIP10, TRIP12, TRIP13, TRIP4, TRIP6, TRIR, TRMT1, TRMT10C, TRMT112, TRMT1L, TRMT61A, TRNT1, TRPM4, TRPT1, TRPV1, TRRAP, TRUB1, TSC2, TSC22D2, TSEN34, TSFM, TSG101, TSN, TSNAX, TSPAN14, TSR1, TST, TSTD1, TTC1, TTC28, TTC38, TTC39C, TTC9C, TTI1, TTLL12, TTN, TUBA1A, TUBA1B, TUBA1C, TUBA4A, TUBAL3, TUBB, TUBB1, TUBB2A, TUBB2B, TUBB3, TUBB4A, TUBB4B, TUBB6, TUBB8, TUBG1, TUBGCP2, TUBGCP3, TUFM, TUSC3, TWF1, TWF2, TWSG1, TXLNA, TXN, TXNDC12, TXNDC15, TXNDC17, TXNDC5, TXNDC9, TXNL1, TXNL4A, TXNRD1, TXNRD2, TYMP, TYMS, TYSND1, TYW5, U2AF2, U2SURP, UAP1, UAP1L1, UBA1, UBA2, UBA3, UBA5, UBA52, UBA6, UBAP2, UBAP2L, UBASH3B, UBE2C, UBE2D3, UBE2E3, UBE2G1, UBE2I, UBE2K, UBE2L3, UBE2M, UBE2N, UBE2O, UBE2Q1, UBE2R2, UBE2S, UBE2T, UBE2V2, UBE2Z, UBE3A, UBE3C, UBE4A, UBE4B, UBL4A, UBL5, UBLCP1, UBQLN1, UBQLN2, UBQLN4, UBR1, UBR4, UBR5, UBTF, UBXN1, UBXN4, UBXN7, UCHL1, UCHL3, UCHL5, UCK2, UEVLD, UFC1, UFD1, UFL1, UFM1, UFSP2, UGDH, UGGT1, UGT3A2, UHRF1 (PMID 32959892)

Compound: Ivermectin (MeSH D007559)
